Functional cAMP pathway compensation between evolutionarily related FSHR and LHR illuminates the molecular mechanism and OHSS treatment options
FSHR and LHR functional compensation reveals the mechanism and treatment of Ovarian Hyperstimulation Syndrome. Shanshan Lai, et al. Nat Commun. 2026;17(NA). PMC13201656, F6

LHR and FSHR are glycoprotein hormone receptors expressed in ovarian granulosa cells. In non-mammalian species, FSH can activate both receptors, while LH is more specific, it can also activate FSHR in Estrildidae and mammalian variants. In mammals (phylogenetic tree not drawn to scale), FSHR responds exclusively to FSH, while LHR is activated by LH. The p.Thr449Ala (T449A) variation in FSHR reduces ligand specificity, allowing activation also by LH and increasing sensitivity to hCG. Avian FSHR exhibits constitutive activity, which is further enhanced by the T449A variation, enabling dual activation by FSH and LH, thereby increasing the risk of OHSS. Reduced LHR expression helps to maintain ovarian cAMP levels, offering insights into adaptive strategies and potential therapeutic targets for OHSS. All animal silhouettes were sourced from phylopic.org

Automatic matches of the figure's words to Homo sapiens gene names (unchecked): STAR, JUN, KLF6, VEGFA, ADGRG1, BMP2, ID1, ACE, EGR1, HSD17B7, HBEGF, FOS, HSPA1A, PPP3CA, FSHR
Automatic matches of the figure's words to Mus musculus gene names (unchecked): Star, Jun, Klf6, Vegfa, Adgrg1, Bmp2, Id1, Ace, Egr1, Hsd17b7, Hbegf, Fos, Hspa1a, Ppp3ca, Akt3, Fshr
